Organism: Serratia proteamaculans (strain 568)

Sub-pathway: CDP-diacylglycerol from sn-glycerol 3-phosphate
Step 1 of 3: Glycerol-3-phosphate acyltransferase, gene plsB (Spro_4462), UniProt A8GKB6, EC 2.3.1.15
  sn-glycerol 3-phosphate + an acyl-CoA = a 1-acyl-sn-glycero-3-phosphate + CoA [RHEA:15325]
  Location: Cell inner membrane; Peripheral membrane protein; Cytoplasmic side
  Evidence for the pathway: by sequence model

Pathway: CDP-diacylglycerol biosynthesis (phospholipid metabolism) in Serratia proteamaculans (strain 568).
